Organism: Mus musculus

Receptors in cell-cell communication lists:
Cdh10 (Cadherin-10): listed by NicheNet v1; predicted
Cdh6 (Cadherin-6): listed by ConnectomeDB2025; PMID 29742438
Cdh7 (Cadherin-7): listed by NicheNet v1; predicted

Ligand: Cdh9
Protein name: Cadherin-9